# Carmofur
KEGG compound C13252
Also called: 1-Hexylcarbamoyl-5-fluorouracil

Properties:
  Formula: C11H16FN3O3
  Exact mass: 257.1176
  Mol weight: 257.26

Reactions:
  Carmofur <=> 5-FU (R11890)

Pathways:
  Drug metabolism - other enzymes (map00983)

Comment:
  Same as: D01784

Cross-references:
  CAS: 61422-45-5
  PubChem: 585996
